A KEGG ortholog group

Functional classification:
* KEGG Orthology (KO) > Brite Hierarchies > Protein families: genetic information processing > Transcription factors
* Transcription factors > Eukaryotic type > Zinc finger > Cys2His2 metabolic regulators in fungi

Name of this ortholog: zinc finger protein ADR1
KEGG ortholog K09466
Symbol: ADR1

Genes in model organisms:
* Saccharomyces cerevisiae (budding yeast): ADR1

References:
* Young ET et al. Multiple pathways are co-regulated by the protein kinase Snf1 and the transcription factors Adr1 and Cat8. J Biol Chem 278:26146-58 (2003) PMID:12676948
* Parua PK et al. 14-3-3 (Bmh) proteins inhibit transcription activation by Adr1 through direct binding to its regulatory domain. Mol Cell Biol 30:5273-83 (2010) PMID:20855531
